Gluconeogenesis in Flavobacterium psychrophilum (strain ATCC 49511 / DSM 21280 / CIP 103535 / JIP02/86)

Class: Carbohydrate biosynthesis

Member: Fructose-1,6-bisphosphatase class 1, gene fbp (FP0299), UniProt A6GWD9, EC 3.1.3.11
  beta-D-fructose 1,6-bisphosphate + H2O = beta-D-fructose 6-phosphate + phosphate [RHEA:11064]
  Cofactors: Mg(2+)
  Location: Cytoplasm
  Evidence for the pathway: by sequence model
Member: Triosephosphate isomerase, gene tpiA (FP1429), UniProt A6GZI2, EC 5.3.1.1
  D-glyceraldehyde 3-phosphate = dihydroxyacetone phosphate [RHEA:18585]
  Location: Cytoplasm
  Evidence for the pathway: by sequence model
